Curated chemical-gene interactions, Comparative Toxicogenomics Database
Organism: Rattus norvegicus

The compound results in increased activity of protein:
- Gpx1, Sod1 (PMID 37572873)

The compound results in decreased activity of protein:
- Cat (PMID 37572873)

Interactions in context:
- the compound inhibits the reaction [Dichlorvos results in decreased activity of ACHE protein] (PMID 23220589)
- the compound inhibits the reaction [Paraoxon results in decreased activity of ACHE protein] (PMID 23220589)
- the compound inhibits the reaction [tabun results in decreased activity of ACHE protein] (PMID 23220589)

Effects on cell and tissue processes:
- the compound affects glutathione metabolic process, in Serum (PMID 38992768)
- [the compound affects glutathione metabolic process] which results in decreased abundance of Glutathione, in Serum (PMID 38992768)
- the compound results in increased lipid oxidation, in Serum (PMID 38992768)
- [the compound results in increased lipid oxidation] which results in increased abundance of Malondialdehyde, in Serum (PMID 38992768)
- the compound results in increased positive regulation of lipid catabolic process, in Brain (PMID 37572873)
- the compound results in increased positive regulation of protein oxidation, in Brain (PMID 37572873)
- the compound results in increased protein oxidation, in Serum (PMID 38992768)
- the compound results in increased superoxide dismutase activity, in Serum (PMID 38992768)

Compound: 1-(4-hydroxyiminomethylpyridinium)-4-(4-carbamoylpyridinium)butane (MeSH C488676)
